Adhesion GPCRs
Signalling relations curated in SPIKE. Organism: Homo sapiens.

- Family with members: ADGRG5, ADGRG3, ADGRL1, ADGRE3, CELSR1, ADGRE5, ADGRE2, ADGRG2, CELSR2, CELSR3, ADGRF2P, ADGRL3, ADGRL2, ADGRE1, ADGRG4, ADGRF4, ADGRF5, ADGRL4, ADGRF1, ADGRB3, ADGRF3, ADGRB2, ADGRB1, ADGRG1